MIR494 (microRNA 494)
Signalling relations curated in SPIKE. Organism: Homo sapiens.

- Downstream: MIR494 inhibits (-) PTEN. Luciferase activity assay [Liu 2010, PMID 20006626]